Organism: Thermotoga maritima (strain ATCC 43589 / DSM 3109 / JCM 10099 / NBRC 100826 / MSB8)

Member: Uronate isomerase, gene uxaC (TM_0064), UniProt Q9WXR9, EC 5.3.1.12
  D-glucuronate = D-fructuronate [RHEA:13049] PMID:22925190
  aldehydo-D-galacturonate = keto-D-tagaturonate [RHEA:27702] PMID:22925190
  Evidence for the pathway: by sequence model
Member: Mannonate dehydratase, gene uxuA (TM_0069), UniProt Q9WXS4, EC 4.2.1.8
  D-mannonate = 2-dehydro-3-deoxy-D-gluconate + H2O [RHEA:20097]
  Cofactors: Fe(2+), Mn(2+)

Pathway: pentose and glucuronate interconversion (carbohydrate metabolism) in Thermotoga maritima (strain ATCC 43589 / DSM 3109 / JCM 10099 / NBRC 100826 / MSB8).
